Organism: Homo sapiens
Source: OmniPath curated transcription factor targets

Targets, with the resources that list them (2):
- SERPINE1 (serpin family E member 1): CollecTRI, GEREDB, PAZAR, TFactS; PMID 18923419
- SMAD7 (SMAD family member 7): PAZAR; PMID 18923419

Transcription factor: OLIG1 (oligodendrocyte transcription factor 1)
